Mettl8: innate immunity interactions
Curated in InnateDB. Organism: Mus musculus.

Stat4 interacts with Mettl8 (transcriptional regulation; Mettl8 dna). chromatin immunoprecipitation array, CD4-positive helper T cell, PMID 19710469